# GLRA1 mutation
KEGG variant 2741v1, Homo sapiens
Type: Loss of function
Gene: GLRA1  glycine receptor subunit alpha-1 isoform 1 precursor

Variations:
- mutations; OmimVar: 138491

Networks:
- Neuroactive ligand signaling (nt06544)

Diseases:
- Hyperekplexia (H00769)

References:
- Brune W et al. A GLRA1 null mutation in recessive hyperekplexia challenges the functional role of glycine receptors. Am J Hum Genet 58:989-97 (1996) PMID:8651283
- Rees MI et al. Evidence for recessive as well as dominant forms of startle disease (hyperekplexia) caused by mutations in the alpha 1 subunit of the inhibitory  glycine receptor. Hum Mol Genet 3:2175-9 (1994) PMID:7881416
